# BirA regulon

Organism: Thermoanaerobacter tengcongensis MB4
Source: RegPrecise 3
Regulator type: Transcription factor
Regulation mode: repressor
Size: 1 genes in 1 operons
Method: comparative genomics reconstruction; positions are relative to the first gene's start codon

Regulated operons:
- bioY1. Site: TAGTTAAC-(15)-GTTGACAA at -88 (score 8.4). Genes: bioY1 (TTE0777): Substrate-specific component BioY of biotin ECF transporter.

Biological process: Biotin biosynthesis
Effector: Biotin
Regulator family: BirA
Regulator locus tag: TTE1965
Regulog: BirA - Thermoanaerobacterales
